Reaction: alpha-D-glucose 6-phosphate + beta-D-fructose = Sucrose 6'-phosphate + H2O
Not balanced or not checked.
Compounds:
- alpha-D-glucose 6-phosphate (MNXM1105855; chebi:58225), C6H11O9P, charge -2, SMILES O=P([O-])([O-])OC[C@H]1O[C@H](O)[C@H](O)[C@@H](O)[C@@H]1O
- beta-D-fructose (MNXM1364098; chebi:28645), C6H12O6, charge 0, SMILES OC[C@H]1O[C@](O)(CO)[C@@H](O)[C@@H]1O
- Sucrose 6'-phosphate (MNXM725923; keggG:G10508)
- H2O (WATER; mnx:WATER), H2O, charge 0, SMILES [H]O[H]

The same reaction in each source database:
- KEGG: Sucrose 6'-phosphate + H2O <=> beta-D-Fructose + alpha-D-Glucose 6-phosphate

Names: beta-fructofuranosidase
EC numbers: 3.2.1.26 (beta-fructofuranosidase)
Source identifiers: KEGG R06102
MetaNetX MNXR153100
